macrophasetin C biosynthetic gene cluster (FunBGCs FBGC00677)

Organism: Macrophomina phaseolina MS6
Core enzymes: PKS-NRPS

Genes, in cluster order
- mpsA (MPH_07623; EKG15176.1): polyketide synthase-nonribosomal peptide synthetase MpsA
- mpsB (MPH_07625; EKG15178.1): transcription factor MpsB
- mpsC (MPH_07626; EKG15179.1): major facilitator superfamily transporter MpsC
- mpsD (MPH_07627; EKG15180.1): Diels-Alderase MpsD
- mpsE (MPH_07628; EKG15181.1): transcription factor MpsE
- mpsF (MPH_07629; EKG15182.1): cytochrome P450 monooxygenase MpsF
- mpsG (MPH_07630; EKG15183.1): trans-acting enoylreductase MpsG

References: PMID 36452919, doi:10.3389/fmicb.2022.1056392